Text mining of the figure suggests these Homo sapiens genes: IL11, IL11RA, IL6ST, LRPPRC, ADAM10, ITK, SLC22A3, ASPRV1, TRA-TGC7-1

Caption: A SASP promotes senescence and fibrosis: senescent cells in the lung secrete the SASP. The SASP results in a chronic inflammatory microenvironment around young cells and promotes cell senescence. Senescent cells, such as fibroblasts, alveolar epithelial cells, and vascular endothelial cells, transform into ECM-secreting stromal cells through FMT, EMT, and EndMT to induce fibrosis. B Classical signaling: IL-11 binds to IL-11Rα and gp130 on the cell membrane to activate downstream signaling pathways. C Trans-signaling: IL-11 binds to sIL-11Rα cleaved by ADAM10 and interacts with gp130 on the cell membrane to activate downstream signaling pathways. D Trans-presentation: After binding to IL-11Rα-expressing cells, IL-11 binds to another gp130-expressing cell to activate downstream signaling pathways
Paper: Aging-associated interleukin-11 drives the molecular mechanism and targeted therapy of idiopathic pulmonary fibrosis. Jie Zhou, et al. Eur J Med Res. 2025;30(NA). PMC12220104, F1
Pathway figure: SASP promotes senescence and fibrosis: senescent cells in the lung secrete the SASP
